Pathway figure: Summary of differential metabolism of procainamide in humans and mice
Paper: Metabolomics reveals the metabolic map of procainamide in humans and mice. Fei Li, et al. Biochem Pharmacol. ;83(10):1435-1444. PMC3665348, Fig. 8
Automatic matches of the figure's words to Homo sapiens gene names (unchecked): FMO1, FMO3, CYP2D6, CYP1A1

Caption: Summary of differential metabolism of procainamide in humans and mice. The acylation of procainamide in humans is responsible for the protective metabolism, consistent with procainamide acylation in mouse. However, more acylated metabolites of procainamide can be formed by acyltransferase in humans than in mice. The differential metabolism of procainamide is N-oxidation and N-hydroxylation associated with the side-effects of procainamide in vivo. In humans, N-oxidation mediated by FMO1 and FMO3 is the major route of metabolism of procainamide, while N-hydroxylation regulated by CYP2D6 and CYP1A1 is a minor metabolic pathway. In contrast, N-hydroxylation is the major metabolic route of procainamide in mice, while N-oxidation is a minor pathway in this species.
